Pathway figure: Major molecular events modulating ferroptosis
Paper: When Pathways Converge: Iron, Lipid Peroxidation, and α‐Synuclein in Ferroptosis‐Driven Dopaminergic Neurodegeneration. Carmem L. Sperlich, et al. J Neurochem. 2026 Apr 13;170(4). PMC13071552, F2
Automatic matches of the figure's words to Homo sapiens gene names (unchecked): ACSL4, GSR, GCLC, LPCAT3, LPCAT1, GCLM, GPX4, LOX, GCH1

Caption: Major molecular events modulating ferroptosis. (A) The central role of redox‐active iron in ferroptosis. Iron's role in catalyzing lipid peroxidation through the Fenton reaction: labile iron generates the highly reactive hydroxyl radical (HO˙), which initiates nonenzymatic lipid peroxidation (event 1). Iron's role in catalyzing lipid peroxidation by acting as an essential cofactor for lipoxygenase (LOX) enzymes, which catalyze the enzymatic oxidation of lipids (event 2). Any process that increases the cellular labile iron pool (LIP), such as enhanced transferrin‐mediated uptake (event 3), inhibition of the ferroportin (FPN1) iron exporter (event 4), or degradation of ferritin (event 5), sensitizes cells to ferroptosis. The efficacy of iron chelators like deferoxamine in inhibiting this process highlights the metal's critical function (event 6). (B) PUFAs availability in cell membranes. Phospholipids containing polyunsaturated fatty acyl tails (PL‐PUFAs) are major drivers of ferroptosis because of their exceptional susceptibility to peroxidation (event 7). Conversely, monounsaturated fatty acids (MUFAs) incorporate into membrane phospholipids, displacing oxidizable PUFAs, suppressing lipid peroxidation and inhibiting ferroptosis (event 8). The biosynthesis of pro‐ferroptotic PUFA‐containing phospholipids is initiated by acyl‐CoA synthetase long‐chain member 4 (ACSL4), which activates free polyunsaturated fatty acyl‐coenzyme A (PUFA‐CoAs) (event 9), followed by lysophosphatidylcholine acyltransferase 3 (LPCAT3)‐mediated incorporation of these PUFA‐CoAs into membrane phospholipids, further promoting ferroptosis sensitivity (event 10). In opposition, enzymes like membrane‐bound glycerophospholipid O‐acyltransferase 1/2 (MBOAT1/2) and lysophosphatidylcholine acyltransferase 1 (LPCAT1), which catalyze the formation of MUFA‐containing phospholipids, promote ferroptosis resistance (event 11). (C) Availability of antioxidants. A primary defense against ferroptosis is the System Xc−/GSH/GPx4 axis, which imports cystine, the oxidized form of cysteine, into cells with a 1:1 counter‐transport of glutamate (Glu). Cysteine, derived from cystine reduction, is a key precursor for glutathione (GSH) synthesis (event 12). Glutathione peroxidase 4 (GPx4) then utilizes GSH as a cofactor to reduce toxic lipid hydroperoxides to harmless lipid alcohols (event 13), thereby directly halting the peroxidation chain reaction. This event generated oxidized glutathione (GSSG), which is reduced back to GSH at the expense of nicotinamide adenine dinucleotide phosphate (NADPH) in a reaction catalyzed by glutathione reductase (GSR) (event 14). Alongside this canonical glutathione‐based system, there is the endogenous antioxidant coenzyme Q10 (CoQ10) and the enzyme ferroptosis suppressor protein 1 (FSP1), which functions as an NAD(P)H‐dependent oxidoreductase that reduces CoQ10 to its active, hydroquinone form (CoQ10H2) at the plasma membrane (event 15). This regenerated CoQ10H2 acts as a lipophilic radical‐trapping antioxidant (RTA), effectively scavenging lipid peroxyl radicals (LOO˙) and thereby halting the propagation of lipid peroxidation (event 16). Appropriate levels of CoQ10 are also dependent on GTP cyclohydrolase‐1 (GCH1) and its derivative tetrahydrobiopterin (BH4). The GCH1‐BH4‐phospholipid axis is a master regulator of ferroptosis resistance, controlling endogenous BH4 production, CoQ10 abundance, and the peroxidation of specific phospholipids (event 17). NRF2 plays a pivotal role on ferroptosis resistance enhancing the GSH/GPx4 axis by upregulating genes involved in glutathione synthesis and cystine uptake, including GCLC, GCLM, GSR, and SLC7A11, thereby sustaining GPx4 activity (event 18). In parallel, NRF2 increases NADPH production via activation of the pentose phosphate pathway, supporting glutathione and thioredoxin regeneration and the FSP1/CoQ10 antioxidant system (event 19). Additionally, NRF2 limits iron‐driven lipid peroxidation by inducing ferritin (FTH1, FTL) and ferroportin (FPN1) (event 20), reducing the labile iron pool and Fenton chemistry. Events 1–20 are indicated as orange triangles. References for the aforementioned events are present in the main text. Fe2+, ferrous iron; Fe3+, ferric iron; GCLC, glutamate‐cysteine ligase catalytic subunit; GCLM, glutamate‐cysteine ligase modifier subunit; H2O2, hydrogen peroxide; LOH, lipid alcohols; LOOH, lipid hydroperoxides; MUFA‐CoA, monounsaturated fatty acyl‐coenzyme A; NAD(P)+, oxidized form of nicotinamide adenine dinucleotide phosphate; PL‐MUFA, phospholipids containing monounsaturated fatty acyl tails; System Xc−, cystine/glutamate antiporter; TfR, transferrin receptor
